Inhibition of mitochondrial DNA polymerase gamma (Pol gamma) leads to Depletion, mtDNA
Key event relationship 1673, AOP-Wiki
Upstream event: Inhibition of mitochondrial DNA polymerase gamma (Pol gamma)
Downstream event: Depletion, mtDNA

Part of:
- Inhibition of mitochondrial DNA polymerase gamma leading to kidney toxicity (AOP 256)